Target family: S10: Carboxypeptidase Y
Class: enzyme

Members:
- Cathepsin A: CTSA (cathepsin A)
- Serine carboxypeptidase 1: SCPEP1 (serine carboxypeptidase 1)
- Vitellogenic carboxypeptidase-like protein: CPVL (carboxypeptidase vitellogenic like)